MNXR176681: RXN-13383.c

Reaction: acetyl-CoA + 9 malonyl-CoA + a holo acp domain within a [polyketide synthase] + 5 NADPH = 9 CO2 + 5 NADP(+) + 10 CoA + 2-[4,5,7,10-tetrahydroxy-3-(3-oxobutanoyl)anthracen-2-yl]acetyl-[PKS-acp] + 3 H2O
Not balanced or not checked.

The same reaction in each source database:
- ModelSEED rxn23632 (RXN-13383.c): 5 NADPH + Acetyl-CoA + 4 H+ + 9 Malonyl-CoA + Polyketide-ACP-Proteins = 3 H2O + 5 NADP + 10 CoA + 9 CO2 + CPD-14356
